Text mining of the figure suggests these Homo sapiens genes: JAK2, STAT3, CCND2, CTNNB1, EGFR

Caption: The abnormality of genes contributes to the formation of radiation resistance in CSCs. (A) High expression of Bim‐1, RSK4, CD133, and JAK2 induces cancer cells resistance to radiation. (B) Activation of the Wnt/β‐catenin signaling pathway not only enhances DNA damage repair in CSCs but also promotes the EMT, which induces radioresistance. (C) EGFR/Stat3/c‐Myc/p27 pathway contributes to the cell quiescence and lead to abnormal cell cycle in cancer. (D) TGF‐β secreted by resident fibroblasts promotes the EMT of CSCs, which may decrease radiosensitivity
Paper: Molecular mechanisms of chemo‐ and radiotherapy resistance and the potential implications for cancer treatment. Ya‐Ping Liu, et al. MedComm (2020). 2021 Sep;2(3):315-340. PMC8554658, F1
Pathway figure: Molecular mechanisms of chemo‐ and radiotherapy resistance and the potential implications for cancer treatment
